EC 6.1.1.20: phenylalanine-tRNA ligase (BRENDA) (part 4 of 9)
Reaction: ATP + L-phenylalanine + tRNAPhe = AMP + diphosphate + L-phenylalanyl-tRNAPhe

Inhibitors (-):
- the activity of the recombinant enzyme is not affected by L-phenylalanine; Azotobacter vinelandii [Page 2003]
- the autoantibody anti-Zo, reactive with phenylalanyltransfer RNA synthetase, immunoprecipitates 155 and 140 kD proteins and is common in children but seems to be associated with malignancy in adults, such as the antisynthetase syndrome, i.e. myositis, ILD, Raynauds disease, and arthralgias, overview; Homo sapiens [Targoff 2008]
- the rate of overcharging of the tRNAPhe is dependenton the buffer system used; Thermus thermophilus [Stepanov 1998]
- (2R,3R,3aS,5aR,10R,10aR)-N-(3,4-dichlorophenyl)-10-hydroxy-4-oxo-2-phenyl-2,3,3a,4,5a,10-hexahydrofuro[2,3-c]indeno[1,2-b]furan-3-carboxamide; Escherichia coli [Pohlmann 2004]
- (2R,3R,3aS,5aR,10S,10aR)-N-(3,4-dichlorophenyl)-10-hydroxy-4-oxo-2-phenyl-2,3,3a,4,5a,10-hexahydrofuro[2,3-c]indeno[1,2-b]furan-3-carboxamide; Escherichia coli [Pohlmann 2004]
- (2R,3R,3aS,5aS,10aR)-N-(3,4-dichlorophenyl)-4,10-dioxo-2-phenyl-2,3,3a,4,5a,10-hexahydrofuro[2,3-c]indeno[1,2-b]furan-3-carboxamide (IC50: 0.0026 mM; IC50: 0.0031 mM); Enterococcus faecalis [Yu 2004b]
- (2R,3R,3aS,5aS,10R,10aS)-N-(3,4-dichlorophenyl)-10-hydroxy-4-oxo-2-phenyl-2,3,3a,4,5a,10-hexahydrofuro[2,3-c]indeno[1,2-b]furan-3-carboxamide (IC50: 0.00047 mM; IC50: 0.00051 mM); Enterococcus faecalis [Yu 2004b]
- (2R,3R,3aS,5aS,10S,10aS)-N-(3,4-dichlorophenyl)-10-hydroxy-4-oxo-2-phenyl-2,3,3a,4,5a,10-hexahydrofuro[2,3-c]indeno[1,2-b]furan-3-carboxamide (IC50: 0.00017 mM; IC50: 0.00026 mM); Enterococcus faecalis [Yu 2004b]
- (2Z)-2-(cyclopropylimino)-3-(2-thienylmethyl)-1,3-thiazolidin-4-one (competitive with respect to Phe, selective for bacterial Phe-RS versus human Phe-RS, IC50: 0.00017 mM); Escherichia coli [Pohlmann 2004]
- (2Z)-2-(cyclopropylimino)-3-(2-thienylmethyl)-1,3-thiazolidin-4-one (competitive with respect to Phe, selective for bacterial Phe-RS versus human Phe-RS, IC50: 0.0016 mM); Staphylococcus aureus [Pohlmann 2004]
- (2Z)-2-(cyclopropylimino)-3-(2-thienylmethyl)-1,3-thiazolidin-4-one (competitive with respect to Phe, selective for bacterial Phe-RS versus human Phe-RS, IC50: 0.002 mM); Enterococcus faecalis [Pohlmann 2004]
- (2Z)-2-[(3-chlorophenyl)imino]-3-(2-thienylmethyl)-1,3-thiazolidin-4-one (IC50: 10 nM); Escherichia coli [Pohlmann 2004]
- (2Z)-2-[(3-chlorophenyl)imino]-3-(2-thienylmethyl)-1,3-thiazolidin-4-one (IC50: 600 nM); Enterococcus faecalis [Pohlmann 2004]
- (2Z)-2-[(3-chlorophenyl)imino]-3-(2-thienylmethyl)-1,3-thiazolidin-4-one (IC50: 70 nM); Staphylococcus aureus [Pohlmann 2004]
- (3a'R,6a'S)-5'-(3,4-dichlorophenyl)-3'-phenyl-3a',6a'-dihydro-2'H-spiro[indene-2,1'-pyrrolo[3,4-c]pyrrole]-1,3,4',6'(3'H,5'H)-tetrone (IC50: 40 nM, high selectivity over the human enzyme); Enterococcus faecalis, Staphylococcus aureus [Yu 2004a]
- (3a'R,6a'S)-5'-(3-chloro-4-methylphenyl)-3'-phenyl-3a',6a'-dihydro-2'H-spiro[indene-2,1'-pyrrolo[3,4-c]pyrrole]-1,3,4',6'(3'H,5'H)-tetrone (IC50: 0.00073 mM, high selectivity over the human enzyme); Staphylococcus aureus [Yu 2004a]
- (3a'R,6a'S)-5'-(3-chloro-4-methylphenyl)-3'-phenyl-3a',6a'-dihydro-2'H-spiro[indene-2,1'-pyrrolo[3,4-c]pyrrole]-1,3,4',6'(3'H,5'H)-tetrone (IC50: 0.00099 mM, high selectivity over the human enzyme); Enterococcus faecalis [Yu 2004a]
- (3a'S,6a'R)-5'-(3,4-dichlorophenyl)-3'-phenyl-3a',6a'-dihydro-2'H-spiro[indene-2,1'-pyrrolo[3,4-c]pyrrole]-1,3,4',6'(3'H,5'H)-tetrone (IC50: 0.003 mM, high selectivity over the human enzyme); Staphylococcus aureus [Yu 2004a]
- (3a'S,6a'R)-5'-(3,4-dichlorophenyl)-3'-phenyl-3a',6a'-dihydro-2'H-spiro[indene-2,1'-pyrrolo[3,4-c]pyrrole]-1,3,4',6'(3'H,5'H)-tetrone (IC50: 0.004 mM, high selectivity over the human enzyme); Enterococcus faecalis [Yu 2004a]
- (3a'S,6a'R)-5'-(3-chloro-4-methylphenyl)-3'-phenyl-3a',6a'-dihydro-2'H-spiro[indene-2,1'-pyrrolo[3,4-c]pyrrole]-1,3,4',6'(3'H,5'H)-tetrone (IC50: 0.0061 mM, high selectivity over the human enzyme); Staphylococcus aureus [Yu 2004a]
- (3a'S,6a'R)-5'-(3-chloro-4-methylphenyl)-3'-phenyl-3a',6a'-dihydro-2'H-spiro[indene-2,1'-pyrrolo[3,4-c]pyrrole]-1,3,4',6'(3'H,5'H)-tetrone (IC50: 0.0087 mM, high selectivity over the human enzyme); Enterococcus faecalis [Yu 2004a]
- (3aR,6aS)-5-(3,4-dichlorophenyl)-3-phenyl-3a,6a-dihydrospiro[furo[3,4-c]pyrrole-1,2'-indene]-1',3',4,6(3H,5H)-tetrone (IC50: 0.00056 mM, high selectivity over the human enzyme); Staphylococcus aureus [Yu 2004a]
- (3aR,6aS)-5-(3,4-dichlorophenyl)-3-phenyl-3a,6a-dihydrospiro[furo[3,4-c]pyrrole-1,2'-indene]-1',3',4,6(3H,5H)-tetrone (IC50: 0.00085 mM, high selectivity over the human enzyme); Enterococcus faecalis [Yu 2004a]
- (3aR,6aS)-5-(3-chloro-4-methylphenyl)-3-phenyl-3a,6a-dihydrospiro[furo[3,4-c]pyrrole-1,2'-indene]-1',3',4,6(3H,5H)-tetrone (IC50: 0.00007 mM, high selectivity over the human enzyme); Staphylococcus aureus [Yu 2004a]
- (3aR,6aS)-5-(3-chloro-4-methylphenyl)-3-phenyl-3a,6a-dihydrospiro[furo[3,4-c]pyrrole-1,2'-indene]-1',3',4,6(3H,5H)-tetrone (IC50: 0.00022 mM, high selectivity over the human enzyme); Enterococcus faecalis [Yu 2004a]
- (3aS,6aR)-5-(3,4-dichlorophenyl)-3-phenyl-3a,6a-dihydrospiro[furo[3,4-c]pyrrole-1,2'-indene]-1',3',4,6(3H,5H)-tetrone (IC50: 2 nM, high selectivity over the human enzyme); Staphylococcus aureus [Yu 2004a]
- (3aS,6aR)-5-(3,4-dichlorophenyl)-3-phenyl-3a,6a-dihydrospiro[furo[3,4-c]pyrrole-1,2'-indene]-1',3',4,6(3H,5H)-tetrone (IC50: 5 nM, high selectivity over the human enzyme); Enterococcus faecalis [Yu 2004a]
- (3aS,6aR)-5-(3-chloro-4-methylphenyl)-3-phenyl-3a,6a-dihydrospiro[furo[3,4-c]pyrrole-1,2'-indene]-1',3',4,6(3H,5H)-tetrone (IC50: 0.0083 mM, high selectivity over the human enzyme); Enterococcus faecalis [Yu 2004a]
- (3aS,6aR)-5-(3-chloro-4-methylphenyl)-3-phenyl-3a,6a-dihydrospiro[furo[3,4-c]pyrrole-1,2'-indene]-1',3',4,6(3H,5H)-tetrone (IC50: 0.0137 mM, high selectivity over the human enzyme); Staphylococcus aureus [Yu 2004a]
- (3aS,6aR)-5-[4-chloro-3-(trifluoromethyl)phenyl]-3-phenyl-3a,6a-dihydrospiro[furo[3,4-c]pyrrole-1,2'-indene]-1',3',4,6(3H,5H)-tetrone (IC50: 0.032 mM, high selectivity over the human enzyme); Enterococcus faecalis [Yu 2004a]
- (3aS,6aR)-5-[4-chloro-3-(trifluoromethyl)phenyl]-3-phenyl-3a,6a-dihydrospiro[furo[3,4-c]pyrrole-1,2'-indene]-1',3',4,6(3H,5H)-tetrone (IC50: 0.045 mM, high selectivity over the human enzyme); Staphylococcus aureus [Yu 2004a]
- (3R,3aR,6aS)-5-(3,4-dichlorophenyl)-3-phenyl-3a,6a-dihydrospiro[furo[3,4-c]pyrrole-1,2'-indene]-1',3',4,6(3H,5H)-tetrone (IC50: 130 nM); Escherichia coli [Pohlmann 2004]
- (3R,3aR,6aS)-5-(3,4-dichlorophenyl)-3-phenyl-3a,6a-dihydrospiro[furo[3,4-c]pyrrole-1,2'-indene]-1',3',4,6(3H,5H)-tetrone (IC50: 4 nM); Staphylococcus aureus [Pohlmann 2004]
- (3R,3aR,6aS)-5-(3,4-dichlorophenyl)-3-phenyl-3a,6a-dihydrospiro[furo[3,4-c]pyrrole-1,2'-indene]-1',3',4,6(3H,5H)-tetrone (IC50: 5 nM); Enterococcus faecalis [Pohlmann 2004]
- (3R,4S,5R)-4-[(3,4-dichlorophenyl)carbamoyl]-1',3'-dioxo-5-phenyl-1',3',4,5-tetrahydro-3H-spiro[furan-2,2'-indene]-3-carboxylic acid (IC50: 0.011 mM; IC50: 0.033 mM); Enterococcus faecalis [Yu 2004b]
- (3S,3aR,6aS)-5-(3,4-dichlorophenyl)-3-phenyl-3a,6a-dihydrospiro[furo[3,4-c]pyrrole-1,2'-indene]-1',3',4,6(3H,5H)-tetrone (IC50: 3200 nM); Escherichia coli [Pohlmann 2004]
- (3S,3aR,6aS)-5-(3,4-dichlorophenyl)-3-phenyl-3a,6a-dihydrospiro[furo[3,4-c]pyrrole-1,2'-indene]-1',3',4,6(3H,5H)-tetrone (IC50: 820 nM); Enterococcus faecalis [Pohlmann 2004]
- (4-[4-[(3-chlorobenzyl)oxy]-3-methylbenzoyl]piperazin-1-yl)(tetrahydrofuran-2-yl)methanone; Haemophilus influenzae, Streptococcus pneumoniae [Montgomery 2009]
- (4-[4-[2-(3-chlorophenyl)-2-hydroxyethyl]-3-methylbenzoyl]piperazin-1-yl)(tetrahydrofuran-2-yl)methanone; Haemophilus influenzae, Streptococcus pneumoniae [Montgomery 2009]
- (5-[3-chloro-4-[(3-chlorobenzyl)oxy]phenyl]-1,3,4-oxadiazol-2-yl)acetic acid; Haemophilus influenzae, Streptococcus pneumoniae [Montgomery 2009]
- 1,1',6,6',7,7'-hexahydroxy-3,3'-dimethyl-5,5'-di(propan-2-yl)[2,2'-binaphthalene]-8,8'-dicarbaldehyde; Pseudomonas aeruginosa, Streptococcus pneumoniae [Hu 2015]
- 1-(3-[[4-(3,5-dichlorophenyl)piperazin-1-yl]sulfonyl]phenyl)-3-(1,3-thiazol-2-yl)urea (IC50: 15 nM); Escherichia coli, Haemophilus influenzae [Pohlmann 2004]
- 1-(3-[[4-(3,5-dichlorophenyl)piperazin-1-yl]sulfonyl]phenyl)-3-(1,3-thiazol-2-yl)urea (IC50: 50 nM); Streptococcus pneumoniae [Pohlmann 2004]
- 1-(3-bromophenyl)-2-[(2-methoxybenzyl)amino]ethanol (IC50: 110 nM); Staphylococcus aureus [Jarvest 2005]
- 1-(3-chlorophenyl)-2-[(2-phenoxybenzyl)amino]ethanol (IC50: 31 nM); Staphylococcus aureus [Jarvest 2005]
- 1-(3-iodophenyl)-2-[(2-phenoxybenzyl)amino]ethanol (IC50: 32 nM); Staphylococcus aureus [Jarvest 2005]
- 1-(3-methoxyphenyl)-2-[(2-phenoxybenzyl)amino]ethanol (IC50: 83 nM); Staphylococcus aureus [Jarvest 2005]
- 1-(4-bromothiophen-2-yl)-2-[(2-[[4-(methylsulfonyl)benzyl]oxy]benzyl)amino]ethanol (IC50: 26 nM); Staphylococcus aureus [Jarvest 2005]
- 1-(4-bromothiophen-2-yl)-2-[(2-methoxybenzyl)amino]ethanol (IC50: 50 nM); Staphylococcus aureus [Jarvest 2005]
- 1-(4-bromothiophen-2-yl)-2-[(2-phenoxybenzyl)amino]ethanol (IC50: 120 nM); Staphylococcus aureus [Jarvest 2005]
- 1-(4-bromothiophen-2-yl)-2-[[2-(2-hydroxyethoxy)benzyl]amino]ethanol (IC50: 8 nM); Staphylococcus aureus [Jarvest 2005]
- 1-(4-bromothiophen-2-yl)-2-[[2-(but-3-en-1-yloxy)benzyl]amino]ethanol (IC50: 18 nM); Staphylococcus aureus [Jarvest 2005]
- 1-(4-bromothiophen-2-yl)-2-[[2-(methoxymethoxy)benzyl]amino]ethanol (IC50: 35 nM); Staphylococcus aureus [Jarvest 2005]
- 1-(4-bromothiophen-2-yl)-2-[[2-(pyridin-2-ylmethoxy)benzyl]amino]ethanol (IC50: 43 nM); Staphylococcus aureus [Jarvest 2005]
- 1-(4-bromothiophen-2-yl)-2-[[2-(pyridin-3-ylmethoxy)benzyl]amino]ethanol (IC50: 18 nM); Staphylococcus aureus [Jarvest 2005]
- 1-(4-bromothiophen-2-yl)-2-[[2-(pyridin-4-ylmethoxy)benzyl]amino]ethanol (IC50: 16 nM); Staphylococcus aureus [Jarvest 2005]
- 1-[3-(hydroxymethyl)phenyl]-2-[(2-phenoxybenzyl)amino]ethanol (IC50: 570 nM); Staphylococcus aureus [Jarvest 2005]
- 1-[3-[(4-pyridin-2-ylpiperazin-1-yl)sulfonyl]phenyl]-3-(1,3-thiazol-2-yl)urea (binding structure and inhibition mechanism, the inhibitor molecule binds with ring A deep inside the enzyme, and ring B in the place that is occupied by the aromatic ring of phenylalanine, overview); Staphylococcus haemolyticus [Evdokimov 2008]
- 1-[4-[(3-chlorobenzyl)oxy]-3-methylbenzoyl]piperidine-4-carboxamide; Haemophilus influenzae, Streptococcus pneumoniae [Montgomery 2009]
- 1-[4-[2-(3-chlorophenyl)ethyl]-3-methylbenzoyl]piperidine-4-carboxamide; Haemophilus influenzae, Streptococcus pneumoniae [Montgomery 2009]
- 1-[[2-(3-chlorophenyl)-1-methyl-4-oxo-1,4-dihydroquinazolin-6-yl]carbonyl]piperidine-4-carboxamide; Haemophilus influenzae, Streptococcus pneumoniae [Montgomery 2009]
- 2',3'-Ribodeoxy-ATP; Gallus gallus, Saccharomyces cerevisiae [Gabius 1982b]
- 2-(3-methoxyphenyl)-5-(trifluoromethyl)-1H-imidazole; Escherichia coli, Pseudomonas aeruginosa [Abibi 2014]
- 2-(5-[3-chloro-4-[(3-chlorobenzyl)oxy]phenyl]-1,3,4-oxadiazol-2-yl)acetamide; Haemophilus influenzae, Streptococcus pneumoniae [Montgomery 2009]
- 2-(5-[3-chloro-4-[(3-chlorobenzyl)oxy]phenyl]-1,3,4-oxadiazol-2-yl)ethanol; Haemophilus influenzae, Streptococcus pneumoniae [Montgomery 2009]
- 2-[(2-methoxybenzyl)amino]-1-(3-methylphenyl)ethanol (IC50: 110 nM); Staphylococcus aureus [Jarvest 2005]
- 2-[(2-methoxybenzyl)amino]-1-[3-(trifluoromethoxy)phenyl]ethanol (IC50: 190 nM); Staphylococcus aureus [Jarvest 2005]
- 2-[(2-methoxybenzyl)amino]-1-[3-(trifluoromethyl)phenyl]ethanol (IC50: 160 nM); Staphylococcus aureus [Jarvest 2005]
- 2-[(2-methylbenzyl)amino]-1-[3-(trifluoromethyl)phenyl]ethanol (IC50: 790 nM); Staphylococcus aureus [Jarvest 2005]
- 2-[(4-chlorophenoxy)methyl]-N-(2-sulfamoylethyl)-1,3-thiazole-4-carboxamide; Escherichia coli, Pseudomonas aeruginosa [Abibi 2014]
- 2-[(4-chlorophenoxy)methyl]-N-(cyanomethyl)-1,3-thiazole-4-carboxamide; Escherichia coli, Pseudomonas aeruginosa [Abibi 2014]
- 2-[([2-hydroxy-2-[3-(trifluoromethyl)phenyl]ethyl]amino)methyl]benzoic acid (IC50: 2500 nM); Staphylococcus aureus [Jarvest 2005]
- 2-[([2-hydroxy-2-[3-(trifluoromethyl)phenyl]ethyl]amino)methyl]phenol (IC50: 100 nM); Staphylococcus aureus [Jarvest 2005]
- 2-[2-([[2-(4-bromothiophen-2-yl)-2-hydroxyethyl]amino]methyl)phenoxy]-N-(3-hydroxypropyl)acetamide (IC50: 110 nM); Staphylococcus aureus [Jarvest 2005]
- 2-[2-([[2-(4-bromothiophen-2-yl)-2-hydroxyethyl]amino]methyl)phenoxy]-N-ethylacetamide (IC50: 32 nM); Staphylococcus aureus [Jarvest 2005]
- 2-[2-([[2-(4-bromothiophen-2-yl)-2-hydroxyethyl]amino]methyl)phenoxy]acetamide (IC50: 42 nM); Staphylococcus aureus [Jarvest 2005]
- 2-[3-[(4-chloropyridin-2-yl)amino]phenoxy]-N-(1,1-dioxo-1l6-thiolan-3-yl)acetamide; Escherichia coli, Pseudomonas aeruginosa [Abibi 2014]
- 2-[3-[(4-chloropyridin-2-yl)amino]phenoxy]-N-methylacetamide; Escherichia coli, Pseudomonas aeruginosa [Abibi 2014]
- 2-[3-[(4-cyanopyridin-2-yl)amino]phenoxy]-N-methylacetamide; Escherichia coli, Pseudomonas aeruginosa [Abibi 2014]
- 2-[3-chloro-4-[(3-chlorobenzyl)oxy]phenyl]-1,3,4-oxadiazole; Haemophilus influenzae, Streptococcus pneumoniae [Montgomery 2009]
- 2-[3-chloro-4-[(3-chlorobenzyl)oxy]phenyl]-5-(methylsulfanyl)-1,3,4-oxadiazole; Haemophilus influenzae, Streptococcus pneumoniae [Montgomery 2009]
- 2-[3-chloro-4-[(3-chlorobenzyl)oxy]phenyl]-5-(methylsulfinyl)-1,3,4-oxadiazole; Haemophilus influenzae, Streptococcus pneumoniae [Montgomery 2009]
- 2-[3-chloro-4-[(3-chlorobenzyl)oxy]phenyl]-5-(methylsulfonyl)-1,3,4-oxadiazole; Haemophilus influenzae, Streptococcus pneumoniae [Montgomery 2009]
- 2-[3-chloro-4-[(3-chlorobenzyl)oxy]phenyl]-5-ethyl-1,3,4-oxadiazole; Haemophilus influenzae, Streptococcus pneumoniae [Montgomery 2009]
- 2-[3-chloro-4-[(3-chlorobenzyl)oxy]phenyl]-5-methyl-1,3,4-oxadiazole; Haemophilus influenzae, Streptococcus pneumoniae [Montgomery 2009]
- 2-[4-[2-([[2-(4-bromothiophen-2-yl)-2-hydroxyethyl]amino]methyl)phenoxy]butyl]-1H-isoindole-1,3(2H)-dione (IC50: 22 nM); Staphylococcus aureus [Jarvest 2005]
- 2-[[2-(1H-benzimidazol-2-ylmethoxy)benzyl]amino]-1-(4-bromothiophen-2-yl)ethanol (IC50: 26 nM); Staphylococcus aureus [Jarvest 2005]
- 2-[[2-(2-aminoethoxy)benzyl]amino]-1-(4-bromothiophen-2-yl)ethanol (IC50: 220 nM); Staphylococcus aureus [Jarvest 2005]
- 2-[[2-(4-aminobutoxy)benzyl]amino]-1-(4-bromothiophen-2-yl)ethanol (IC50: 22 nM); Staphylococcus aureus [Jarvest 2005]
- 2-[[2-(benzyloxy)benzyl]amino]-1-(4-bromothiophen-2-yl)ethanol (IC50: 10 nM); Staphylococcus aureus [Jarvest 2005]
- 2-[[2-(benzyloxy)benzyl]amino]-1-[3-(trifluoromethyl)phenyl]ethanol (IC50: 50 nM); Staphylococcus aureus [Jarvest 2005]
- 2-[[2-(difluoromethoxy)benzyl]amino]-1-[3-(trifluoromethyl)phenyl]ethanol (IC50: 260 nM); Staphylococcus aureus [Jarvest 2005]
- 2-[[2-(prop-2-en-1-yloxy)benzyl]amino]-1-[3-(trifluoromethyl)phenyl]ethanol (IC50: 58 nM); Staphylococcus aureus [Jarvest 2005]
- 2-chloro-N-(3-chlorophenyl)-4-[(4-methyl-3-oxopiperazin-1-yl)carbonyl]benzenesulfonamide; Haemophilus influenzae, Streptococcus pneumoniae [Montgomery 2009]
- 2-phenylacetamidine (competitive with respect to phenylalanine); Escherichia coli [Pohlmann 2004]
- 3'-Deoxyadenosine 5'-triphosphate; Escherichia coli, Gallus gallus, Saccharomyces cerevisiae [Gabius 1982b]
- 3'-Methoxy-ATP; Methanosarcina barkeri [Rauhut 1984b]
- 3'-Methyladenosine 5'-triphosphate; Escherichia coli, Gallus gallus [Gabius 1982b]
- 3-[2-([[2-(4-bromothiophen-2-yl)-2-hydroxyethyl]amino]methyl)phenoxy]-N-(3-hydroxypropyl)propanamide (IC50: 25 nM); Staphylococcus aureus [Jarvest 2005]
- 3-[2-([[2-(4-bromothiophen-2-yl)-2-hydroxyethyl]amino]methyl)phenoxy]-N-[2-(methylamino)-2-oxoethyl]propanamide (IC50: 36 nM); Staphylococcus aureus [Jarvest 2005]
- 3-[2-([[2-(4-bromothiophen-2-yl)-2-hydroxyethyl]amino]methyl)phenoxy]propanoic acid (IC50: 58 nM); Staphylococcus aureus [Jarvest 2005]
- 3-chloro-4-[(3-chlorobenzyl)oxy]-N-(1-hydroxypropan-2-yl)benzamide; Haemophilus influenzae, Streptococcus pneumoniae [Montgomery 2009]
- 3-chloro-4-[(3-chlorobenzyl)oxy]-N-(4-hydroxybutyl)benzamide; Haemophilus influenzae, Streptococcus pneumoniae [Montgomery 2009]
- 3-chloro-4-[(3-chlorobenzyl)oxy]-N-(cyclopropylmethyl)benzamide; Haemophilus influenzae, Streptococcus pneumoniae [Montgomery 2009]
- 3-chloro-4-[(3-chlorobenzyl)oxy]-N-[2-(ethylamino)ethyl]-N-methylbenzenesulfonamide; Haemophilus influenzae, Streptococcus pneumoniae [Montgomery 2009]
- 3-chloro-4-[(3-chlorobenzyl)oxy]-N-[2-(morpholin-4-yl)ethyl]benzamide; Haemophilus influenzae, Streptococcus pneumoniae [Montgomery 2009]
- 3-chloro-N-[2-methyl-4-[(4-methyl-3-oxopiperazin-1-yl)carbonyl]phenyl]benzenesulfonamide; Haemophilus influenzae, Streptococcus pneumoniae [Montgomery 2009]
- 4-(3-chloro-4-[[(3-chlorophenyl)sulfinyl]methyl]benzoyl)-1-methylpiperazin-2-one; Haemophilus influenzae, Streptococcus pneumoniae [Montgomery 2009]
- 4-(3-chloro-4-[[(3-chlorophenyl)sulfonyl]methyl]benzoyl)-1-methylpiperazin-2-one; Haemophilus influenzae, Streptococcus pneumoniae [Montgomery 2009]
- 4-[2-([[2-(4-bromothiophen-2-yl)-2-hydroxyethyl]amino]methyl)phenoxy]-N-(3-hydroxypropyl)butanamide (IC50: 26 nM); Staphylococcus aureus [Jarvest 2005]
- 4-[2-([[2-(4-bromothiophen-2-yl)-2-hydroxyethyl]amino]methyl)phenoxy]-N-[2-(methylamino)-2-oxoethyl]butanamide (IC50: 30 nM); Staphylococcus aureus [Jarvest 2005]
- 4-[2-([[2-(4-bromothiophen-2-yl)-2-hydroxyethyl]amino]methyl)phenoxy]butanoic acid (IC50: 43 nM); Staphylococcus aureus [Jarvest 2005]
- 4-[3-chloro-4-[(3-chlorobenzyl)oxy]benzoyl]-1-methylpiperazin-2-one; Haemophilus influenzae, Streptococcus pneumoniae [Montgomery 2009]
- 4-chloro-5-[(3-chlorobenzyl)oxy]-2-(1,3,4-oxadiazol-2-yl)pyridine; Haemophilus influenzae, Streptococcus pneumoniae [Montgomery 2009]
- 4-chloro-5-[(3-chlorobenzyl)oxy]-N-(1-ethyl-1H-pyrazol-5-yl)pyridine-2-carboxamide; Haemophilus influenzae, Streptococcus pneumoniae [Montgomery 2009]
- 4-chloro-5-[(3-chlorobenzyl)oxy]-N-(1-hydroxypropan-2-yl)pyridine-2-carboxamide; Haemophilus influenzae, Streptococcus pneumoniae [Montgomery 2009]
- 4-chloro-5-[(3-chlorobenzyl)oxy]-N-(4-hydroxybutyl)pyridine-2-carboxamide; Haemophilus influenzae, Streptococcus pneumoniae [Montgomery 2009]
- 4-chloro-5-[(3-chlorobenzyl)oxy]-N-(4-hydroxycyclohexyl)pyridine-2-carboxamide; Haemophilus influenzae, Streptococcus pneumoniae [Montgomery 2009]
- 4-chloro-5-[(3-chlorobenzyl)oxy]-N-(cyclopropylmethyl)pyridine-2-carboxamide; Haemophilus influenzae, Streptococcus pneumoniae [Montgomery 2009]
- 4-chloro-5-[(3-chlorobenzyl)oxy]-N-[2-(morpholin-4-yl)ethyl]pyridine-2-carboxamide; Haemophilus influenzae, Streptococcus pneumoniae [Montgomery 2009]
- 5-(3-methoxyphenyl)-3-(trifluoromethyl)-1H-pyrazole; Escherichia coli, Pseudomonas aeruginosa [Abibi 2014]
- 5-[3-chloro-4-[(3-chlorobenzyl)oxy]phenyl]-1,3,4-oxadiazol-2-amine; Haemophilus influenzae, Streptococcus pneumoniae [Montgomery 2009]
- 5-[3-chloro-4-[(3-chlorobenzyl)oxy]phenyl]-1,3,4-oxadiazole-2-carboxamide; Haemophilus influenzae, Streptococcus pneumoniae [Montgomery 2009]
- 5-[4-chloro-5-[(3-chlorobenzyl)oxy]pyridin-2-yl]-1,3,4-oxadiazol-2-amine; Haemophilus influenzae, Streptococcus pneumoniae [Montgomery 2009]
- 5-[4-chloro-5-[(3-chlorobenzyl)oxy]pyridin-2-yl]-1,3,4-oxadiazole-2-carboxamide; Haemophilus influenzae, Streptococcus pneumoniae [Montgomery 2009]
- [2-([[2-(4-bromothiophen-2-yl)-2-hydroxyethyl]amino]methyl)phenoxy]acetonitrile (IC50: 49 nM); Staphylococcus aureus [Jarvest 2005]
- [3-chloro-4-[(3-chlorobenzyl)oxy]phenyl](4-methylpiperazin-1-yl)methanone; Haemophilus influenzae, Streptococcus pneumoniae [Montgomery 2009]
- [3-chloro-4-[(3-chlorophenoxy)methyl]phenyl](4-methylpiperazin-1-yl)methanone; Haemophilus influenzae, Streptococcus pneumoniae [Montgomery 2009]
- [4-([3-chloro-4-[(3-chlorobenzyl)oxy]phenyl]sulfonyl)piperazin-1-yl](4-methylphenyl)methanone; Haemophilus influenzae, Streptococcus pneumoniae [Montgomery 2009]
- [4-[1-(3-chlorophenyl)-2-hydroxyethyl]-3-methylphenyl](4-methylpiperazin-1-yl)methanone; Haemophilus influenzae, Streptococcus pneumoniae [Montgomery 2009]
- Alkylamides of phenylalanine (the inhibitor constant decreases with increasing length of the alkyl chain); Salmonella enterica subsp. enterica serovar Typhimurium [Schiller 1974]
- AMP; Thermus thermophilus [Stepanov 1998]
- benzylguanidine (competitive with respect to phenylalanine); Escherichia coli [Pohlmann 2004]
- BPP_03B04; Pseudomonas aeruginosa, Streptococcus pneumoniae [Hu 2015]
- chloramphenicol; Haemophilus influenzae, Moraxella catarrhalis, Staphylococcus aureus, Streptococcus pneumoniae [Beyer 2004]
- CTP; Glycine max [Swamy 1980]
- diphosphate; Thermus thermophilus [Stepanov 1998]
- DL-m-tyrosine; Homo sapiens [Moor 2011]
- DTT; Glycine max [Swamy 1980]
- E. coli tRNAPhe (inhibition by formation of a tight complex of the enzyme with the diphosphate formed during the aminoacylation); Saccharomyces cerevisiae [Khvorova 1992]
- ethyl [3-[3-(difluoromethyl)-1H-pyrazol-5-yl]phenoxy]acetate; Escherichia coli, Pseudomonas aeruginosa [Abibi 2014]
- ethyl [3-[3-(trifluoromethyl)-1H-pyrazol-5-yl]phenoxy]acetate; Escherichia coli, Pseudomonas aeruginosa [Abibi 2014]
- GTP; Glycine max [Swamy 1980]
- L-phenylalanyl-5'-adenylate; Thermus thermophilus [Kotik-Kogan 2005]
- L-phenylalanyl-adenylate; Escherichia coli [Pohlmann 2004]
- L-Tyr; Thermus thermophilus [Kotik-Kogan 2005]
- L-tyrosine; Homo sapiens [Moor 2011]
- L-tyrosyl-adenylate; Thermus thermophilus [Kotik-Kogan 2005]
- Methicillin; Haemophilus influenzae, Moraxella catarrhalis, Staphylococcus aureus, Streptococcus pneumoniae [Beyer 2004]
- methyl 3-chloro-4-[(3,4-difluorobenzyl)oxy]benzoate; Haemophilus influenzae, Streptococcus pneumoniae [Montgomery 2009]
- methyl 3-chloro-4-[(3-chlorobenzyl)oxy]benzoate; Haemophilus influenzae, Streptococcus pneumoniae [Montgomery 2009]
- methyl 3-chloro-4-[(3-fluorobenzyl)oxy]benzoate; Haemophilus influenzae, Streptococcus pneumoniae [Montgomery 2009]
- methyl 4-[(1R,2R)-2-(3-chlorophenyl)-1,2-dihydroxyethyl]-3-methylbenzoate; Haemophilus influenzae, Streptococcus pneumoniae [Montgomery 2009]
- methyl 4-[(1S,2S)-2-(3-chlorophenyl)-1,2-dihydroxyethyl]-3-methylbenzoate; Haemophilus influenzae, Streptococcus pneumoniae [Montgomery 2009]
- methyl 4-[(3-chlorobenzoyl)amino]-3-methylbenzoate; Haemophilus influenzae, Streptococcus pneumoniae [Montgomery 2009]
- methyl 4-[(3-chlorobenzyl)(methyl)amino]-3-methylbenzoate; Haemophilus influenzae, Streptococcus pneumoniae [Montgomery 2009]
- methyl 4-[(3-chlorobenzyl)amino]-3-methylbenzoate; Haemophilus influenzae, Streptococcus pneumoniae [Montgomery 2009]
- methyl 4-[(3-chlorobenzyl)oxy]-3-methylbenzoate; Haemophilus influenzae, Streptococcus pneumoniae [Montgomery 2009]
- methyl 4-[(3-chlorobenzyl)oxy]benzoate; Haemophilus influenzae, Streptococcus pneumoniae [Montgomery 2009]
- methyl 4-[(3-chlorophenyl)carbamoyl]benzoate; Haemophilus influenzae, Streptococcus pneumoniae [Montgomery 2009]
- methyl 4-[(E)-2-(3-chlorophenyl)ethenyl]-3-methylbenzoate; Haemophilus influenzae, Streptococcus pneumoniae [Montgomery 2009]
- methyl 4-[[(3-chlorophenyl)(methyl)amino]methyl]benzoate; Haemophilus influenzae, Streptococcus pneumoniae [Montgomery 2009]
- methyl 4-[[(3-chlorophenyl)amino]methyl]benzoate; Haemophilus influenzae, Streptococcus pneumoniae [Montgomery 2009]
- muciproin; Escherichia coli, Haemophilus influenzae, Moraxella catarrhalis, Staphylococcus aureus, Streptococcus pneumoniae [Beyer 2004]
- N-(1,1-dioxo-1l6-thiolan-3-yl)-2-[(4-methylphenoxy)methyl]-1,3-thiazole-4-carboxamide; Escherichia coli, Pseudomonas aeruginosa [Abibi 2014]
- N-(1-[3-chloro-4-[(4-chlorobenzyl)oxy]benzyl]pyrrolidin-3-yl)acetamide; Haemophilus influenzae, Streptococcus pneumoniae [Montgomery 2009]
- N-(5-[3-chloro-4-[(3-chlorobenzyl)oxy]phenyl]-1,3,4-oxadiazol-2-yl)acetamide; Haemophilus influenzae, Streptococcus pneumoniae [Montgomery 2009]
- N-[2-(1H-indol-3-yl)ethyl]-3-[(1,3-thiazol-2-ylcarbamoyl)amino]benzenesulfonamide (IC50: 50 nM); Staphylococcus aureus [Pohlmann 2004]
- N-[2-(1H-indol-3-yl)ethyl]-3-[(1,3-thiazol-2-ylcarbamoyl)amino]benzenesulfonamide (IC50: 8 nM); Escherichia coli, Haemophilus influenzae [Pohlmann 2004]
- N-[2-(1H-indol-3-yl)ethyl]-3-[[(1,3-thiazol-2-yl)carbamoyl]amino]benzene-1-sulfonamide; Escherichia coli, Pseudomonas aeruginosa [Abibi 2014]
- N-[2-[1-(methanesulfonyl)cyclopropyl]ethyl]-2-[3-[3-(trifluoromethyl)-1H-pyrazol-5-yl]phenoxy]acetamide; Escherichia coli, Pseudomonas aeruginosa [Abibi 2014]
- N-[3-[4-(pyridin-2-yl)piperazine-1-sulfonyl]phenyl]-N'-1,3-thiazol-2-ylurea; Escherichia coli, Pseudomonas aeruginosa [Abibi 2014]
- N-benzyl-D-amphetamine (most potent competitive inhibitor, selectivity for bacterial enzyme); Escherichia coli [Pohlmann 2004]
- N-benzylbenzamidine (competitive with respect to phenylalanine); Escherichia coli [Pohlmann 2004]
- N2-[[2-([[2-(4-bromothiophen-2-yl)-2-hydroxyethyl]amino]methyl)phenoxy]acetyl]-N-methylglycinamide (IC50: 120 nM); Staphylococcus aureus [Jarvest 2005]
- N6-Benzyladenosine 5'-triphosphate; Gallus gallus, Saccharomyces cerevisiae [Gabius 1982b]
- ochratoxin A; Escherichia coli [Pohlmann 2004]
- Ochratoxine; Bacillus subtilis [Roth 1993]
- Ochrotoxine A (cometitive); Bacillus subtilis [Konrad 1977]
- phenyl-thiazolylurea-sulfonamides (strong inhibition, several derivatives, competitive to L-phenylalanine); Escherichia coli [Beyer 2004]
- phenyl-thiazolylurea-sulfonamides (strong inhibition, several derivatives, competitive to L-phenylalanine, cytotoxic effect); Haemophilus influenzae, Moraxella catarrhalis, Staphylococcus aureus, Streptococcus pneumoniae [Beyer 2004]
- phenyl-thiazolylurea-sulfonamido-aminoethyl-chloroindol; Haemophilus influenzae, Moraxella catarrhalis, Staphylococcus aureus, Streptococcus pneumoniae [Beyer 2004]
- phenyl-thiazolylurea-sulfonamido-aminoethyl-chloroindole; Escherichia coli [Beyer 2004]
- phenyl-thiazolylurea-sulfonamido-aminoethylindol (strong inhibition, competitive to L-phenylalanine, cytotoxic effects on CHO cells and bacteria); Haemophilus influenzae, Moraxella catarrhalis, Staphylococcus aureus, Streptococcus pneumoniae [Beyer 2004]
- phenyl-thiazolylurea-sulfonamido-aminoethylindole (strong inhibition, competitive to L-phenylalanine, cytotoxic effects on CHO cells and bacteria); Escherichia coli [Beyer 2004]
- PheOH-AMP; Homo sapiens [Moor 2003]
- PheOH-AMP (L-phenylalaninyl-5'-adenylate, a nonhydrolyzable phenylalanyladenylate analogue, conformational changes in tRNAPhe and the catalytic domain are induced by the PheOH-AMP binding: the motif 2 loop and a helical loop, residues 139-152 of the alpha-subunit, undergo coordinated displacement, Metalpha148 of the helical loop adopts a conformation preventing the 2'-OH group of A76 from approaching the alpha-carbonyl carbon of PheOH-AMP, the unfavorable position of the terminal ribose stems from the absence of the R-carbonyl oxygen in the analogue, overview); Thermus thermophilus [Moor 2006]
- tRNAPhe Cp75 (tRNAPhe with cytosine phosphate residue at position 75); Homo sapiens [Moor 2003]
- tRNAPhe s4-U75 (tRNAPhe with 4-thiouridine residue at position 75); Homo sapiens [Moor 2003]
- tRNAPhe s4-U76 (tRNAPhe with 4-thiouridine residue at position 76); Homo sapiens [Moor 2003]
- tRNAPhe s4-U77 (tRNAPhe with 4-thiouridine residue at position 77); Homo sapiens [Moor 2003]
- tRNAPhe s4-Up77 (tRNAPhe with 4-thiouridine phosphate residue at position 77); Homo sapiens [Moor 2003]
- Zn2+ (inhibition is fully reversible by the addition of zinc-complexing agents); Escherichia coli [Mayaux 1981]
- Zn2+ (inhibition of tRNAPhe aminoacylation, required for conversion of ATP into diadenosine 5',5'''-P1,P4-tetraphosphate); Escherichia coli, Saccharomyces cerevisiae [Plateau 1981]

References:
[Roth 1993] Roth, A.; Eriani, G.; Dirheimer, G.; Gangloff, J. Kinetic properties of pure overproduced Bacillus subtilis phenylalanyl-tRNA synthetase do not favour in vivo inhibition by ochratoxin A (1993), FEBS Lett., 326, 87-91.
[Khvorova 1992] Khvorova, A.M.; Motorin, Y.A.; Wolfson, A.D. Crucial role of pyrophosphate in the aminoacylation of E. coli tRNAPhe by yeast phenylalanyl-tRNA synthetase (1992), FEBS Lett., 311, 139-142.
[Schiller 1974] Schiller, P.W.; Schechter, A.N. Phenylalanyl-tRNA synthetase (1974), Methods Enzymol., 34, 513-516.
[Swamy 1980] Swamy, G.S.; Pillay, D.T.N. Purification and some properties of phenylalanyl-tRNA synthetase from soybean (Glycine max L.) (1980), Plant Sci. Lett., 20, 99-107.
[Mayaux 1981] Mayaux, J.F.; Blanquet, S. Binding of zinc to Escherichia coli phenylalanyl transfer ribonucleic acid synthetase. Comparison with other aminoacyl transfer ribonucleic acid synthetases (1981), Biochemistry, 20, 4647-4654.
[Plateau 1981] Plateau, P.; Mayaux, J.F.; Blanquet, S. Zinc(II)-dependent synthesis of diadenosine 5',5'''-P1,P4-tetraphosphate by Escherichia coli and yeast phenylalanyl transfer ribonucleic acid synthetases (1981), Biochemistry, 20, 4654-4662.
[Gabius 1982b] Gabius, H.J.; Freist, W.; Cramer, F. Phenylalanyl-tRNA synthetases from hen liver cytoplasm and mitochondria, yeast cytoplasm and mitochondria, and from Escherichia coli: substrate specificity relationship with regard to ATP analogs (1982), Hoppe-Seyler's Z. Physiol. Chem., 363, 1241-1246.
[Rauhut 1984b] Rauhut, R.; Gabius, H.J.; Kuhn, W.; Cramer, F. Phenylalanyl-tRNA synthetase from the archaebacterium Methanosarcina barkeri (1984), J. Biol. Chem., 259, 6340-6345.
[Konrad 1977] Konrad, I.; Röschenthaler, R. Inhibition of phenylalanine tRNA synthetase from Bacillus subtilis by ochratoxin A (1977), FEBS Lett., 83, 341-347.
[Beyer 2004] Beyer, D.; Kroll, H.P.; Endermann, R.; Schiffer, G.; Siegel, S.; Bauser, M.; Pohlmann, J.; Brands, M.; Ziegelbauer, K.; Haebich, D.; Eymann, C.; Brotz-Oesterhelt, H. New class of bacterial phenylalanyl-tRNA synthetase inhibitors with high potency and broad-spectrum activity (2004), Antimicrob. Agents Chemother., 48, 525-532.
[Moor 2003] Moor, N.; Lavrik, O.; Favre, A.; Safro, M. Prokaryotic and eukaryotic tetrameric phenylalanyl-tRNA synthetases display conservation of the binding mode of the tRNAPhe CCA end (2003), Biochemistry, 42, 10697-10708.
[Stepanov 1998] Stepanov, V.G.; Moor, N.A.; Ankilova, V.N.; Vasil'eva, I.A.; Sukhanova, M.V.; Lavrik, O.I. A peculiarity of the reaction of tRNA aminoacylation catalyzed by phenylalanyl-tRNA synthetase from the extreme thermophile Thermus thermophilus (1998), Biochim. Biophys. Acta, 1386, 1-15.
[Page 2003] Page, W.J.; Mehrotra, M.; Vande Woestyne, M.; Tindale, A.E.; Kujat Choy, S.L.; Macyk, A.S.; Leskiw, B.K. Iron-regulated phenylalanyl-tRNA synthetase activity in Azotobacter vinelandii (2003), FEMS Microbiol. Lett., 218, 15-21.
[Yu 2004a] Yu, X.Y.; Finn, J.; Hill, J.M.; Wang, Z.G.; Keith, D.; Silverman, J.; Oliver, N. A series of spirocyclic analogues as potent inhibitors of bacterial phenylalanyl-tRNA synthetase (2004), Bioorg. Med. Chem. Lett., 14, 1339-1342.
[Yu 2004b] Yu, X.Y.; Finn, J.; Hill, J.M.; Wang, Z.G.; Keith, D.; Silverman, J.; OLiver, N. A series of heterocyclic inhibitors of phenylalanyl-tRNA synthetases with antibacterial activity (2004), Bioorg. Med. Chem. Lett., 14, 1343-1346.
[Jarvest 2005] Jarvest, R.L.; Erskine, S.G.; et.al. Discovery and optimisation of potent, selective, ethanolamine inhibitors of bacterial phenylalanyl tRNA synthetase (2005), Bioorg. Med. Chem. Lett., 15, 2305-2309.
[Pohlmann 2004] Pohlmann, J. Phenylalanyl-tRNA synthetase as a target for potential new antibacterial agents (2004), Drugs Future, 29, 243-251.
[Kotik-Kogan 2005] Kotik-Kogan, O.; Moor, N.; Tworowski, D.; Safro, M. Structural basis for discrimination of L-phenylalanine from L-tyrosine by phenylalanyl-tRNA synthetase (2005), Structure, 13, 1799-1807.
[Moor 2006] Moor, N.; Kotik-Kogan, O.; Tworowski, D.; Sukhanova, M.; Safro, M. The crystal structure of the ternary complex of phenylalanyl-tRNA synthetase with tRNAPhe and a phenylalanyl-adenylate analogue reveals a conformational switch of the CCA end (2006), Biochemistry, 45, 10572-10583.
[Targoff 2008] Targoff, I.N. Autoantibodies and their significance in myositis (2008), Curr. Rheumatol. Rep., 10, 333-340.
[Evdokimov 2008] Evdokimov, A.G.; Mekel, M.; Hutchings, K.; Narasimhan, L.; Holler, T.; McGrath, T.; Beattie, B.; Fauman, E.; Yan, C.; Heaslet, H.; Walter, R.; Finzel, B.; Ohren, J.; McConnell, P.; Braden, T.; Sun, F.; Spessard, C.; Banotai, C.; Al-Kassim, L.; Ma, W.; Wengender, P.; Kole, D.; Garceau, N.; Toogood, P.; Liu, J. Rational protein engineering in action: The first crystal structure of a phenylalanine tRNA synthetase from Staphylococcus haemolyticus (2008), J. Struct. Biol., 162, 152-169.
[Montgomery 2009] Montgomery, J.I.; Toogood, P.L.; Hutchings, K.M.; Liu, J.; Narasimhan, L.; Braden, T.; Dermyer, M.R.; Kulynych, A.D.; Smith, Y.D.; Warmus, J.S.; Taylor, C. Discovery and SAR of benzyl phenyl ethers as inhibitors of bacterial phenylalanyl-tRNA synthetase (2009), Bioorg. Med. Chem. Lett., 19, 665-669.
[Moor 2011] Moor, N.; Klipcan, L.; Safro, M.G. Bacterial and eukaryotic phenylalanyl-tRNA synthetases catalyze misaminoacylation of tRNAPhe with 3,4-dihydroxy-L-phenylalanine (2011), Chem. Biol., 18, 1221-1229.
[Hu 2015] Hu, Y.; Palmer, S.; Munoz, H.; Bullard, J. High throughput screen identifies natural product inhibitor of phenylalanyl-tRNA synthetase from Pseudomonas aeruginosa and Streptococcus pneumoniae (2015), Curr. Drug Discov. Technol., 11, 279-292 .
[Abibi 2014] Abibi, A.; Ferguson, A.D.; Fleming, P.R.; Gao, N.; Hajec, L.I.; Hu, J.; Laganas, V.A.; McKinney, D.C.; McLeod, S.M.; Prince, D.B.; Shapiro, A.B.; Buurman, E.T. The role of a novel auxiliary pocket in bacterial phenylalanyl-tRNA synthetase druggability (2014), J. Biol. Chem., 289, 21651-21662 .